Reaction: glycine + L-glutamate = Gly glu L + H2O
Not balanced or not checked.

The same reaction in each source database:
- BiGG: L-Glutamate + Glycine = H2O H2O + Gly glu L C7H11N2O5
- ModelSEED: H2O + gly-glu-L = L-Glutamate + Glycine

Names: Aminopeptidase; methionyl aminopeptidase; MEAMP1(gly-glu)

Source identifiers: BiGG AMPEP8, ModelSEED rxn12634
MetaNetX MNXR137140
